8-hydroxyguanosine
Rattus norvegicus, Comparative Toxicogenomics Database, MeSH C046215

Interactions in context:
- Acetylcysteine inhibits the reaction [EGF protein results in increased abundance of 8-hydroxyguanosine] (PMID 11158190)
- EGF protein results in increased abundance of 8-hydroxyguanosine (PMID 11158190)
- Selenium inhibits the reaction [EGF protein results in increased abundance of 8-hydroxyguanosine] (PMID 11158190)
